# c-Src immune complex
Organism: Mus musculus
Source: CORUM 5.0

Subunits:
1. Cav1
2. Gnrhr
3. Ksr1
4. Mapk1
5. Mapk3
6. Prkca
7. Prkcd
8. Prkce
9. Ptk2
10. Pxn
11. Src
12. Tuba1a
13. Tuba1b
14. Vcl